Pathway: galactose metabolism
Organism: Pisum sativum (Garden pea) (Lathyrus oleraceus)

Class: Carbohydrate metabolism

Member: UDP-glucose 4-epimerase, gene GALE, UniProt Q43070, EC 5.1.3.2
  UDP-alpha-D-glucose = UDP-alpha-D-galactose [RHEA:22168]
  Cofactors: NAD(+)
Member: Bifunctional UDP-glucose 4-epimerase and UDP-xylose 4-epimerase 1, gene UGE1, UniProt B0M3E8, EC 5.1.3.2, 5.1.3.5
  UDP-alpha-D-glucose = UDP-alpha-D-galactose [RHEA:22168] PMID:19754426
  UDP-beta-L-arabinopyranose = UDP-alpha-D-xylose [RHEA:11320] PMID:19754426
  Cofactors: NAD(+)
  Regulation: Inhibited by Hg(2+).
  Function: Catalyzes the interconversion between UDP-glucose and UDP-galactose and the interconversion between UDP-arabinose and UDP-xylose.
  Evidence for the pathway: curator inference
